Pathway figure: Glucose Metabolic Interventions
Paper: Challenges and strategies in clinical applications of CAR-T therapy for autoimmune diseases. Xiaomei Chen, et al. J Hematol Oncol. 2026;19(NA). PMC12763875, F7
Candidate Homo sapiens genes, from OCR of the figure and alias matching: CD38, HIF1A, SIRT1, MTOR

Caption: Mechanisms of Glucose Metabolic Interventions. (1) CD38 molecular/genetic inhibitors suppresses the CD38-cADPR-Ca²⁺ signaling pathway while activating the CD38-NAD⁺-SIRT1 axis, leading to glycolytic suppression and improved T cell function. (2) GLUT1 overexpression enhances glycolytic flux, OXPHOS, and metabolic reserve, correlating with reduced exhaustion markers and promoted Teff polarization. GLUT3 overexpression activates the PI3K/Akt/mTOR signaling axis, improving mitochondrial bioenergetics and enhancing efficacy
